Adal, Ubr1, Chrm5 mouse PMID:28449374
Organism: Mus musculus
Type: Gene Ontology causal activity model

Activities:
1. activity of Mapda [PMID 28449374]
   occurs in: prefrontal cortex [PMID 28449374]

2. activity of Mapda [PMID 28449374]
   occurs in: amygdala [PMID 28449374]

3. activity of Mapda [PMID 28449374]
   occurs in: accumbens nucleus [PMID 28449374]

4. activity of Mapda [PMID 28449374]
   is causally upstream of or within response to alcohol [PMID 28449374]

5. activity of Ubr1 [PMID 28449374]
   occurs in: amygdala [PMID 28449374]

6. activity of Chrm5 [PMID 28449374]
   occurs in: prefrontal cortex [PMID 28449374]

Gene products: Chrm5, Mapda, Ubr1